5'-AMP-activated protein kinase catalytic subunit alpha-1 (gene PRKAA1, UniProt Q13131, HMDBP01899, locus 5p12); also called AMPK subunit alpha-1

Organism: Homo sapiens
EC: 2.7.11.1, 2.7.11.31, 2.7.11.26
General function: Involved in protein kinase activity
Specific function: Responsible for the regulation of fatty acid synthesis by phosphorylation of acetyl-CoA carboxylase. It also regulates cholesterol synthesis via phosphorylation and inactivation of hormone-sensitive lipase and hydroxymethylglutaryl-CoA reductase. Appears to act as a metabolic stress-sensing protein kinase switching off biosynthetic pathways when cellular ATP levels are depleted and when 5'-AMP rises in response to fuel limitation and/or hypoxia. This is a catalytic subunit
Domains: Pkinase (PF00069)

Associated metabolites:
Calcium; Magnesium; GlcCer(d18:1/26:0); GlcCer(d18:1/12:0); GlcCer(d18:1/24:0); GlcCer(d18:1/18:0); GlcCer(d18:1/25:0); GlcCer(d18:1/9Z-18:1); GlcCer(d18:1/20:0); GlcCer(d18:1/16:0); GlcCer(d18:1/22:0); Adenosine triphosphate; ADP; Phenformin (PMID 17603555, 17995453, 17369473)

Gene Ontology:
Function: protein kinase activity; protein serine/threonine kinase activity; atp binding; adenyl ribonucleotide binding; adenyl nucleotide binding; binding; purine nucleoside binding; nucleoside binding; kinase activity; transferase activity, transferring phosphorus-containing groups; transferase activity; catalytic activity
Process: cellular metabolic process; phosphorus metabolic process; phosphate metabolic process; metabolic process; protein amino acid phosphorylation; phosphorylation

References:
PMID 14702039, PMID 15489334, PMID 18669648, PMID 19690332, PMID 18691976, PMID 19369195, PMID 18088087, PMID 18083107, PMID 18220336, PMID 16959974, PMID 11042152, PMID 15372022, PMID 16083285, PMID 14976552, PMID 8557660, PMID 16054095, PMID 17028174, PMID 18403135